AMP biosynthesis via de novo pathway in Clostridium botulinum (strain Langeland / NCTC 10281 / Type F)

Class: Purine metabolism

Sub-pathway: AMP from IMP
Step 1 of 2: Adenylosuccinate synthetase, gene purA (CLI_3861), UniProt A7GJL2, EC 6.3.4.4
  IMP + L-aspartate + GTP = N(6)-(1,2-dicarboxyethyl)-AMP + GDP + phosphate + 2 H(+) [RHEA:15753]
  Cofactors: Mg(2+)
  Location: Cytoplasm
  Evidence for the pathway: by sequence model
